Organism: Mus musculus
Source: iPTMnet
Note: the organism is that of the substrates

Substrates (phosphorylation sites) (1):
- Bad (BCL2-associated agonist of cell death): S112 (PRO); S136 (PRO); S155 (PRO); PMID 10880354, 10949026, 8929531, 9346240

Enzyme: PR:000029188
